Neopentalenolactone D (cpd31084) in ModelSEED biochemistry

formula C15H19O4, charge -1, mass 264.1362; SMILES C[C@@H]1OC(=O)C[C@H]2C(C(=O)[O-])=C[C@@H]3CC(C)(C)C[C@]312; InChIKey ZMLAXRVFMBEJIF-GCTGHDABSA-M

Synonyms: (1S,4aR,6aS,9aR)-1,8,8-trimethyl-3-oxo-4,4a,6a,7,8,9-hexahydro-3H-pentaleno[6a,1-c]pyran-5-carboxylate

KEGG C20402; ChEBI 70859

Formed in:
- NADPH + O2 + H+ + 1-Deoxy-11-oxopentalenate => H2O + NADP + Neopentalenolactone D (rxn40044, EC 1.14.13.171)
- NADPH + O2 + H+ + 1-deoxy-11-oxopentalenate => H2O + NADP + Neopentalenolactone D (rxn50293)